Cd200r1 (MGI:MGI:1889024)
Organism: Mus musculus
Type: Gene Ontology causal activity model

Annotated activities:
- Cd200r1 has protein binding; input Cd200 [physical interaction: PMID 15274657]
- Cd200r1 has signaling receptor activity [direct assay: PMID 15274657]
Other statements:
- Cd200r1 (located in external side of plasma membrane (part of bone marrow)) [direct assay: PMID 15274657]
- Cd200r1 (located in external side of plasma membrane (part of lymphocyte; part of blood)) [direct assay: PMID 15274657]
- Cd200r1 (located in external side of plasma membrane (part of spleen)) [direct assay: PMID 15274657]
- Cd200r1 (located in external side of plasma membrane (part of thymus)) [direct assay: PMID 15274657]
- Cd200r1 (part of signaling receptor complex) [sequence orthology: PMID 23382219]